Causal activity model. Organism: Homo sapiens.

1. protein-lysine-acetyltransferase activity, enabled by KAT5 [PMID 31857589]
   input: SQSTM1 [PMID 31857589]
   part of: positive regulation of aggrephagy [PMID 31857589]
   directly positively regulates (+) step 3 (SQSTM1 ubiquitin-modified protein reader activity) [PMID 31857589]
2. protein lysine deacetylase activity, enabled by HDAC6 [PMID 31857589]
   input: KAT5 [PMID 31857589]
   part of: negative regulation of aggrephagy [PMID 31857589]
   directly negatively regulates (-) step 3 (SQSTM1 ubiquitin-modified protein reader activity) [PMID 31857589]
3. ubiquitin-modified protein reader activity, enabled by SQSTM1 [PMID 22017874, PMID 31857589]
   occurs in: cytosol [PMID 8650207]
   part of: aggrephagy [PMID 22017874, PMID 31857589]
   directly positively regulates (+) step 4 (SQSTM1 molecular condensate scaffold activity) [PMID 22017874, PMID 31857589]
4. molecular condensate scaffold activity, enabled by SQSTM1 [PMID 29343546, PMID 29507397]
   occurs in: cytosol [PMID 29343546, PMID 29507397]
   part of: membraneless organelle assembly (part of aggrephagy) [PMID 29343546, PMID 29507397]
   directly positively regulates (+) step 5 (SQSTM1 protein-macromolecule adaptor activity) [PMID 29343546, PMID 29507397]
5. protein-macromolecule adaptor activity, enabled by SQSTM1 [PMID 37802024]
   input: MAP1LC3A [PMID 17580304]
   occurs in: autophagosome [PMID 37802024]
   part of: protein targeting to vacuole involved in autophagy (part of aggrephagy) [PMID 37802024]

Gene products: HDAC6, KAT5, MAP1LC3A, SQSTM1

Model: Regulation of aggrephagy via acetylation and deacetylation of SQSTM1 by KAT5 and HDAC6, respectively (Human).